Ortholog: methicillin resistance protein
KEGG ortholog K02547
Symbol: mecR1

Pathways
- beta-Lactam resistance (map01501)

Modules
- Methicillin resistance (M00625)

Functional classification
- KEGG Orthology (KO) > Brite Hierarchies > Protein families: metabolism > Peptidases and inhibitors
- KEGG Orthology (KO) > Brite Hierarchies > Protein families: signaling and cellular processes > Antimicrobial resistance genes
- Peptidases and inhibitors > Metallo peptidases > Family M56
- Antimicrobial resistance genes > Gene sets > beta-Lactam resistance modules > Methicillin resistance

Cross-references
- COG: COG4219 COG2602
